# L-Oleandrosyl-oleandolide + dTDP-D-desosamine <=> Oleandomycin + dTDP
KEGG reaction R06457

## Equation
L-Oleandrosyl-oleandolide + dTDP-D-desosamine <=> Oleandomycin + dTDP

## Compounds
- dTDP (C00363, C10H16N2O11P2)
- Oleandomycin (C01946, C35H61NO12)
- dTDP-D-desosamine (C11911, C18H31N3O13P2)
- L-Oleandrosyl-oleandolide (C11992, C27H46O10)

## Substrate-product pairs
- dTDP / dTDP-D-desosamine (RC00005)
- Oleandomycin / L-Oleandrosyl-oleandolide (RC00049)

## Pathways
- Biosynthesis of 12-, 14- and 16-membered macrolides (map00522)
- Metabolic pathways (map01100)
- Biosynthesis of secondary metabolites (map01110)

## Modules
- Oleandomycin biosynthesis, malonyl-CoA + methylmalonyl-CoA => 8,8a-deoxyoleandolide => oleandomycin (M00775)

## Orthologs
- desosaminyltransferase OleGI (oleGI, K16010)

## Comment
- desosaminyltransferase,OleGI
